Metabolism of vitamins and cofactors

Organism: Homo sapiens
Source: Reactome R-HSA-196854; GO: metabolic process (GO:0008152)

Parent pathway: Metabolism
Sub-pathways:
- Metabolism of cofactors
- Metabolism of fat-soluble vitamins
- Metabolism of water-soluble vitamins and cofactors

Vitamins are a diverse group of organic compounds, classified according to their solubility, either fat-soluble or water-soluble, that are either not synthesized or synthesized only in limited amounts by human cells. They are required in small amounts in the diet and have distinct biochemical roles, often as coenzymes (cofactors). The physiological processes dependent on vitamin-requiring reactions include many aspects of intermediary metabolism, vision, bone formation, and blood coagulation, and vitamin deficiencies are associated with a correspondingly diverse and severe group of diseases. Metabolic pathways for water-soluble B group and C vitamins, and for fat-soluble vitamins A, D and K are annotated in Reactome, covering processes that convert dietary forms of these molecules into active forms, and that regenerate active forms of vitamin cofactors consumed in other metabolic processes.

Members (sub-pathways included) (196): AASDHPPT, ABCC1, ABCD4, ACACA, ACACB, ACO1, ACP5, AGRN, AKR1B10, AKR1C1, AKR1C3, AKR1C4, AKT1, ALDH1L1, ALDH1L2, AMN, AOX1, APOA1, APOA2, APOA4, APOB, APOC2, APOC3, APOE, APOM, BCO1, BCO2, BST1, BTD, CALM1, CBLIF, CD320, CD38, CLPS, COASY, COQ2, COQ3, COQ4, COQ5, COQ6, COQ7, COQ8A, COQ8B, COQ9, CTRB1, CTRB2, CUBN, CYB5A, CYB5R3, DCAKD, DHFR, DHFR2, ENPP1, ENPP2, ENPP3, FASN, FLAD1, FOLR2, FPGS, GCH1, GCHFR, GPC1, GPC2, GPC3, GPC4, GPC5, GPC6, GPHN, GPIHBP1, GSTO1, GSTO2, HLCS, HPDL, HSP90AA1, HSPG2, IDH1, LDLR, LDLRAP1, LMBRD1, LPL, LRAT, LRP1, LRP10, LRP12, LRP2, LRP8, MCCC1, MCCC2, MMAA, MMAB, MMACHC, MMADHC, MMUT, MOCOS, MOCS1, MOCS2, MOCS3, MTHFD1, MTHFD1L, MTHFD2, MTHFD2L, MTHFR, MTHFS, MTR, MTRR, NADK, NADK2, NADSYN1, NAMPT, NAPRT, NAXD, NAXE, NFS1, NMNAT1, NMNAT2, NMNAT3, NMRK1, NMRK2, NNMT, NOS3, NT5E, NUDT12, NUDT8, PANK1, PANK2, PANK3, PANK4, PARP10, PARP14, PARP16, PARP4, PARP6, PARP8, PARP9, PC, PCCA, PCCB, PDSS1, PDSS2, PDXK, PDZD11, PLB1, PNLIP, PNPO, PPCDC, PPCS, PRKG2, PRSS1, PRSS3, PTS, QPRT, RBP1, RBP2, RBP4, RDH11, RETSAT, RFK, RNLS, SDC1, SDC2, SDC3, SDC4, SHMT1, SHMT2, SLC19A1, SLC19A2, SLC19A3, SLC22A13, SLC23A1, SLC23A2, SLC25A16, SLC25A19, SLC25A32, SLC25A42, SLC25A51, SLC2A1, SLC2A3, SLC46A1, SLC52A1, SLC52A2, SLC52A3, SLC5A6, SLC5A8, SPR, STARD7, TCN1, TCN2, THTPA, TPK1, TTPA, TTR, UBIAD1, VKORC1, VKORC1L1, VNN1, VNN2